Left side:
- 4-methylphenol [p-cresol]: CHEBI:17847; formula C7H8O, charge 0; SMILES Cc1ccc(O)cc1
- H2O [water]: CHEBI:15377; formula H2O, charge 0; SMILES O
- 2 x oxidized [azurin]: GENERIC:11034; reactive part Cu(2+) (CHEBI:29036)
Right side:
- 4-hydroxybenzyl alcohol [p-hydroxybenzyl alcohol]: CHEBI:67410; formula C7H8O2, charge 0; SMILES OCc1ccc(O)cc1
- 2 x reduced [azurin]: GENERIC:11035; reactive part Cu(+) (CHEBI:49552)
- 2 x H(+) [hydron]: CHEBI:15378; formula H, charge 1; SMILES [H+]
Reaction SMILES (left to right): CC1=CC=C(O)C=C1.[Cu+2].[Cu+2].[H]O[H]>>OCC1=CC=C(O)C=C1.[Cu+].[Cu+].[H+].[H+]
Status: approved, chemically balanced.

Literature: PMID:588247, PMID:2722739, PMID:3920077, PMID:7391034, PMID:17449613, PMID:10623531, PMID:1697166, PMID:18658262

These participants make up RHEA:56976: 4-methylphenol + 2 oxidized [azurin] + H2O = 4-hydroxybenzyl alcohol + 2 reduced [azurin] + 2 H(+)
Cross-references: MetaCyc RXN-16204
Comment: RHEA:56976 part-of RHEA:15141
